NAD+ kinase
EC 2.7.1.23
Class: Transferases > Transferring phosphorus-containing groups > Phosphotransferases with an alcohol group as acceptor
Systematic name: ATP:NAD+ 2'-phosphotransferase
Also called: DPN kinase; nicotinamide adenine dinucleotide kinase (phosphorylating); nicotinamide adenine dinucleotide kinase; NAD kinase; NADK

Reaction:
- ATP + NAD+ = ADP + NADP+

Reactions in KEGG:
- ATP + NAD+ <=> ADP + NADP+ (R00104)

Substrates:
- ATP; NAD+

Products:
- ADP; NADP+

Pathways:
- Nicotinate and nicotinamide metabolism (map00760)
- Metabolic pathways (map01100)

Orthologs:
- NAD+ kinase (ppnK, NADK, K00858): human NADK2, NADK; budding yeast UTR1; Arabidopsis NADK2, NADK3, NADK1; E. coli nadK

History:
- EC 2.7.1.23 created 1961

References:
- Butler JR and McGuinness ET. Candida utilis NAD+ kinase: purification, properties and affinity gel studies. Int J Biochem 14:839-44 (1982) PMID:6290285
- Chung AE. Nicotinamide adenine dinucleotide kinase from Azotobacter vinelandii. I. Purification and properties of the enzyme. J Biol Chem 242:1182-6 (1967) PMID:4290316
- Kornberg A. Enzymatic synthesis of triphosphopyridine nucleotide. J Biol Chem 182:805-813 (1950)
- WANG TP and KAPLAN NO. Kinases for the synthesis of coenzyme A and triphosphopyridine nucleotide. J Biol Chem 206:311-25 (1954) PMID:13130551
